A lipid-related gene of Arabidopsis thaliana (LIPID MAPS Proteome Database).

Induction: Up-regulated by dehydration and salt stresses. {ECO:0000269 PubMed:16531057}.
Similarity: Belongs to the annexin (TC 1.A.31.1) family. {ECO:0000305}.
Similarity: Contains 4 annexin repeats. {ECO:0000305}.
GO function: calcium ion binding (IEA); calcium-dependent phospholipid binding (IEA)
GO process: response to cold (IEP); response to heat (IEP); response to salt stress (IEP); response to water deprivation (IEP)
Domains: Annexin; Annexin repeat, conserved site; Annexin, plant; Annexin_repeat

Name of this entry: ANNAT8, annexin D8 (Arabidopsis thaliana).